# Taniborbactam hydrochloride (USAN)
KEGG drug D11719

Properties
  Formula: C19H28BN3O5. 2HCl
  Exact mass: 461.1656
  Mol weight: 462.17

Efficacy
  Antibacterial, beta-Lactamase inhibitor

Targets
  serine-beta-lactamases
  metallo-beta-lactamases

Class
  Antibacterial
  DG01479  beta-Lactamase inhibitor

Classification
  Drug groups > Antibacterial > DG01479  beta-Lactamase inhibitor > DG03088  Taniborbactam

Comment
  Treatment of bacterial infection
  Chemical structure group: DG03088

Cross-references
  CAS: 2244235-49-0
  PubChem: 405226585
